MNXR170547: reaction in the MetaNetX namespace

Reaction: C-terminal S-carboxamide-L-cysteinyl-[HypE protein] (MNXM1090849) + AMP (MNXM728294) = C-terminal L-cysteinyl-[HypE protein] (MNXM1090880) + carbamoyl adenylate (MNXM145614)
Not balanced or not checked.
Compounds:
- C-terminal S-carboxamide-L-cysteinyl-[HypE protein] (MNXM1090849; rheaG:14247)
- AMP (MNXM728294; chebi:456215), C10H12N5O7P, charge -2, SMILES NC1=NC=NC2=C1N=CN2[C@@H]1O[C@H](COP(=O)([O-])[O-])[C@@H](O)[C@H]1O
- C-terminal L-cysteinyl-[HypE protein] (MNXM1090880; rheaG:14392)
- carbamoyl adenylate (MNXM145614; chebi:73674), C11H14N6O8P, charge -1, SMILES NC(=O)OP(=O)([O-])OC[C@H]1O[C@@H](N2C=NC3=C2N=CN=C3N)[C@H](O)[C@@H]1O

The same reaction in each source database:
- Rhea 55640: C-terminal L-cysteinyl-[HypE protein] + carbamoyl adenylate = C-terminal S-carboxamide-L-cysteinyl-[HypE protein] + AMP + H(+)
